3-thiaglutamate biosynthetic gene cluster from Pseudomonas syringae pv. maculicola str. ES4326 (MIBiG BGC0002665)

Organism: Pseudomonas syringae pv. maculicola str. ES4326 (NCBI taxon 629265)
Biosynthetic class: ribosomal, RiPP
Locus: CP047260.1, positions 1675130-1686044. Evidence linking the locus to the compound: Enzymatic assays
Annotation: completeness unknown, quality questionable.

Compounds
3-thiaglutamate

Genes, in cluster order
PMA4326_007935 (QHE96552.1; 403 aa, + strand): MFS transporter
PMA4326_007940 (QHE96553.1; 247 aa, + strand): methyltransferase domain-containing protein
PMA4326_007945 (QHE96554.1; 305 aa, + strand): methyltransferase domain-containing protein
PMA4326_007950 (QHE96555.1; 380 aa, + strand): peptidase M50. predicted role: biosynthetic, additional; domains Thiaglutamate_G_RRE
PMA4326_007955 (QHE96556.1; 304 aa, + strand): DUF692 family protein. predicted role: biosynthetic; domains DUF692
PMA4326_007960 (QHE96557.1; 269 aa, + strand): hypothetical protein. predicted role: biosynthetic, additional; domains Thiaglutamate_I_RRE
PMA4326_007965 (QHE96558.1; 815 aa, + strand): lantibiotic dehydratase. predicted role: biosynthetic, additional; domains Lant_dehydr_N, Thiaglutamate_B_RRE
PMA4326_007970 (QHE96559.1; 421 aa, + strand): MFS transporter. predicted role: transport

References: PMID 35362960, doi:10.1021/acschembio.2c00087